Aminoacyl-tRNA biosynthesis in Lactiplantibacillus plantarum
Subsystem of Koduru2022 - Lactobacillus plantarum ATCC8014 (BioModels MODEL2210190006), a genome-scale metabolic model of Lactiplantibacillus plantarum. It holds 24 reactions and 28 genes.

1. Alanyl-tRNA synthetase (ALATRS), EC 6.1.1.7
   L-Alanine + ATP + tRNA(Ala) -> L-Alanyl-tRNA(Ala) + AMP + H+ + Diphosphate  (cytoplasm)
   Genes: COBRAProtein87

2. Arginyl-tRNA synthetase (ARGTRS), EC 6.1.1.19
   L-Arginine + ATP + tRNA(Arg) -> AMP + L-Arginyl-tRNA(Arg) + H+ + Diphosphate  (cytoplasm)
   Genes: COBRAProtein99

3. Asparaginyl-tRNA synthetase (ASNTRS), EC 6.1.1.22
   L-Asparagine + ATP + tRNA(Asn) -> AMP + L-Asparaginyl-tRNA(Asn) + H+ + Diphosphate  (cytoplasm)
   Genes: COBRAProtein107 or COBRAProtein106

4. Aspartyl-tRNA synthetase (ASPTRS), EC 6.1.1.12
   L-Aspartate + ATP + tRNA(Asp) -> AMP + L-Aspartyl-tRNA(Asp) + H+ + Diphosphate  (cytoplasm)
   Genes: COBRAProtein113

5. aspartyl-tRNAAsn amidotransferase (ASPTAT), EC 6.3.5.4
   L-Aspartyl-tRNA(Asp) + ATP + L-Glutamine + H2O -> ADP + L-Asparaginyl-tRNA(Asn) + L-Glutamate + Phosphate  (cytoplasm)
   Genes: COBRAProtein328 and COBRAProtein329 and COBRAProtein327 and COBRAProtein101

6. glutamyl-tRNA(Gln):L-glutamine amido-ligase (ADP-forming) (GLNTAL), EC 6.3.5.7
   ATP + L-Glutamine + L-Glutamyl-tRNA(Glu) + H2O <-> ADP + L-Glutaminyl-tRNA(Gln) + L-Glutamate + H+ + Phosphate  (cytoplasm)
   Genes: COBRAProtein328 and COBRAProtein329 and COBRAProtein327

7. Glutamyl-tRNA synthetase (GLUTRS), EC 6.1.1.17
   ATP + L-Glutamate + tRNA (Glu) -> AMP + L-Glutamyl-tRNA(Glu) + H+ + Diphosphate  (cytoplasm)
   Genes: COBRAProtein342

8. Glutamyl tRNA(gln) synthetase (GLUTRS2), EC 6.1.1.17
   ATP + L-Glutamate + tRNA(Gln) -> AMP + Glutamine tRNA charged with glutamate + H+ + Diphosphate  (cytoplasm)
   Genes: COBRAProtein342

9. Glutaminyl-tRNA synthetase (GLNTRS), EC 6.1.1.18
   ATP + Glutamine tRNA charged with glutamate + Ammonium -> AMP + L-Glutaminyl-tRNA(Gln) + H+ + Diphosphate  (cytoplasm)
   Genes: COBRAProtein328 and COBRAProtein329 and COBRAProtein327

10. Cysteinyl-tRNA synthetase (CYSTRS), EC 6.1.1.16
   ATP + L-Cysteine + tRNA(Cys) -> AMP + L-Cysteinyl-tRNA(Cys) + H+ + Diphosphate  (cytoplasm)
   Genes: COBRAProtein185

11. Glycyl-tRNA synthetase (GLYTRS), EC 6.1.1.14
   ATP + Glycine + tRNA(Gly) -> AMP + Glycyl-tRNA(Gly) + H+ + Diphosphate  (cytoplasm)
   Genes: COBRAProtein351 and COBRAProtein352

12. Histidyl-tRNA synthetase (HISTRS), EC 6.1.1.21
   ATP + L-Histidine + tRNA(His) -> AMP + H+ + L-Histidyl-tRNA(His) + Diphosphate  (cytoplasm)
   Genes: COBRAProtein382 or COBRAProtein381

13. Isoleucyl-tRNA synthetase (ILETRS), EC 6.1.1.5
   ATP + L-Isoleucine + tRNA(Ile) -> AMP + H+ + L-Isoleucyl-tRNA(Ile) + Diphosphate  (cytoplasm)
   Genes: COBRAProtein408

14. Leucyl-tRNA synthetase (LEUTRS), EC 6.1.1.4
   ATP + L-Leucine + tRNA(Leu) -> AMP + H+ + L-Leucyl-tRNA(Leu) + Diphosphate  (cytoplasm)
   Genes: COBRAProtein422

15. Lysyl-tRNA synthetase (LYSTRS), EC 6.1.1.6
   ATP + L-Lysine + tRNA(Lys) -> AMP + H+ + L-Lysine-tRNA (Lys) + Diphosphate  (cytoplasm)
   Genes: COBRAProtein429

16. Methionyl-tRNA synthetase (METTRS), EC 6.1.1.10
   ATP + L-Methionine + tRNA(Met) -> AMP + H+ + L-Methionyl-tRNA (Met) + Diphosphate  (cytoplasm)
   Genes: COBRAProtein464

17. Phenylalanyl-tRNA synthetase (PHETRS), EC 6.1.1.20
   ATP + L-Phenylalanine + tRNA(Phe) -> AMP + H+ + L-Phenylalanyl-tRNA(Phe) + Diphosphate  (cytoplasm)
   Genes: COBRAProtein571 and COBRAProtein572

18. Prolyl-tRNA synthetase (PROTRS), EC 6.1.1.15
   ATP + L-Proline + tRNA(Pro) -> AMP + H+ + Diphosphate + L-Prolyl-tRNA(Pro)  (cytoplasm)
   Genes: COBRAProtein604

19. Seryl-tRNA synthetase (SERTRS), EC 6.1.1.11
   ATP + L-Serine + tRNA(Ser) -> AMP + H+ + Diphosphate + L-Seryl-tRNA(Ser)  (cytoplasm)
   Genes: COBRAProtein663 or COBRAProtein662

20. Threonyl-tRNA synthetase (THRTRS), EC 6.1.1.3
   ATP + L-Threonine + tRNA(Thr) -> AMP + H+ + Diphosphate + L-Threonyl-tRNA(Thr)  (cytoplasm)
   Genes: COBRAProtein687

21. Tryptophanyl-tRNA synthetase (TRPTRS), EC 6.1.1.2
   ATP + tRNA(Trp) + L-Tryptophan -> AMP + H+ + Diphosphate + L-Tryptophanyl-tRNA(Trp)  (cytoplasm)
   Genes: COBRAProtein699

22. Tyrosyl-tRNA synthetase (TYRTRS), EC 6.1.1.1
   ATP + tRNA(Tyr) + L-Tyrosine -> AMP + H+ + Diphosphate + L-Tyrosyl-tRNA(Tyr)  (cytoplasm)
   Genes: COBRAProtein700

23. Valyl-tRNA synthetase (VALTRS), EC 6.1.1.9
   ATP + tRNA(Val) + L-Valine -> AMP + H+ + Diphosphate + L-Valyl-tRNA(Val)  (cytoplasm)
   Genes: COBRAProtein723

24. Seryl-tRNA synthetase (selenocystein) (SERTRS2), EC 6.1.1.11
   ATP + L-Serine + TRNA(SeCys) -> AMP + Diphosphate + L-Seryl-tRNA(Sec)  (cytoplasm)
   Genes: COBRAProtein663